MNXR171251: UDP-alpha-D-glucose:monoglucosyl-enterobactin 5'-C-beta-D-glucosyltransferase (configuration-inverting)

Reaction: UDP (MNXM1102128) + H(+) (MNXM1) + diglucosyl-enterobactin (MNXM746917) = UDP-alpha-D-glucose (MNXM1364019) + monoglucosyl-enterobactin (MNXM746916)
Mass and charge balanced.
EC numbers: 2.4.1.369 (enterobactin C-glucosyltransferase)

The same reaction in each source database:
- KEGG R12470 (UDP-alpha-D-glucose:monoglucosyl-enterobactin 5'-C-beta-D-glucosyltransferase (configuration-inverting)): UDP-glucose + Monoglucosyl-enterobactin <=> UDP + Diglucosyl-enterobactin
- MetaCyc RXN-20005: UDP-alpha-D-glucose + monoglucosyl-enterobactin => salmochelin S4 + UDP + H+
- Rhea 59096: monoglucosyl-enterobactin + UDP-alpha-D-glucose = diglucosyl-enterobactin + UDP + H(+)
